Schematic showing a novel role of mitochondria in nongenomic AR signaling
Mitochondrial localization, import, and mitochondrial function of the androgen receptor. Prachi Bajpai, et al. J Biol Chem. 2019 Apr 19;294(16):6621-6634. PMC6484137, Figure 11

Schematic showing a novel role of mitochondria in nongenomic AR signaling. In the traditional genomic pathway, AR undergoes conformational change and dimerization upon ligand binding, followed by its migration to the nucleus. Subsequent binding to the androgen response elements induces target gene transcription. In the nongenomic pathway, membrane-bound AR signals in the cytoplasm, which via second messengers activates other transcription factors. Our studies suggest that mitochondria are novel players in the nongenomic action of AR. Signaling cascades triggered upon translocation of AR into mitochondria may, in a retrograde manner, affect nuclear gene transcription that may contribute to aggressive prostate cancer.

Automatic matches of the figure's words to Homo sapiens gene names (unchecked): AR
